arr3a (ZFIN:ZDB-GENE-040718-102)
GO-CAM causal activity model. Organism: Danio rerio.

Annotated activities:
- arr3a acts causally upstream of or within visual perception [mutant phenotype: PMID 21299656]
Other statements:
- arr3a has no recorded location [no data found: GO_REF:0000015]